Causal activity model. Organism: Danio rerio.

1. activity of opn1sw2 [mutant phenotype: PMID 38043833]
   is causally upstream of or within detection of visible light [mutant phenotype: PMID 38043833]
2. activity of opn1sw2 [mutant phenotype: PMID 38043833]
   is causally upstream of or within phototaxis [mutant phenotype: PMID 38043833]

Gene products: opn1sw2

Model: Detection of visible light enabled by opn1sw2 Drer